IML1 (SGD:S000003899)
GO-CAM causal activity model. Organism: Saccharomyces cerevisiae S288C.

Annotated activities:
- IML1 has GTPase activator activity; input GTR1 [PMID 23716719]
- IML1 acts in negative regulation of small GTPase mediated signal transduction [PMID 23716719]
- IML1 acts in regulation of autophagosome assembly [PMID 21900499]
- IML1 acts in negative regulation of TORC1 signaling [PMID 23716719]
- IML1 acts in negative regulation of TOR signaling [PMID 23716719]
- IML1 acts in positive regulation of autophagy (part of cellular response to nitrogen starvation) [PMID 25046117]
Other statements:
- IML1 (located in fungal-type vacuole membrane) [PMID 14562095]
- IML1 (part of GATOR1 complex) [PMID 21900499]
- IML1 (part of Seh1-associated complex) [PMID 21454883]